microRNA: rno-miR-203a-3p
Species: Homo sapiens
Database: miRTarBase
Content: experimentally tested microRNA to target interactions; genes are those of the organism named

Repressed targets with strong evidence (1):
- SMAD1 (SMAD family member 1): Luciferase reporter assay, Western blotting, Microarray, Immunofluorescence, qRT-PCR (site AUCUCUAUCAGAAUCCAUUUCAA); PMID 32589363
